Text mining of the figure suggests these Homo sapiens genes: CDH1, CTNNB1, LRP6, LRP5, APC
Text mining of the figure suggests these Mus musculus genes: Cdh1, Ctnnb1, Lrp6, Lrp5, Apc

Caption: The Wnt/β-catenin signaling pathway. (a) “Wnt Signaling OFF.” Without Wnt activation, the destruction complex, composed of axin and its tumor suppressor partners APC, GSK-3β, and CK1, is formed. The destruction complex phosphorylates β-catenin and targets it for proteasomal degradation, thus maintaining low levels of β-catenin in the cytoplasm. In addition, the E-cadherin structure includes a C-terminal intracellular domain, a transmembrane hydrophobic domain, and an N-terminal extracellular domain. The C-terminal intracellular domain forms a complex with multiple proteins, including α-catenin, pl20, actin, and β-catenin. E-cadherin can bind β-catenin and fix it on the cell membrane, thus inhibiting β-catenin from entering the nucleus and antagonizing the Wnt signaling pathway. (b) “Wnt Signaling ON”. Wnt binds to Fzd/LRP5/6 receptors triggering the phosphorylation of Dsh, which is a negative regulator of the destruction complex. Dsh then recruits axin, which inhibits the formation of the destruction complex and allows β-catenin to accumulate in the cytoplasm and translocate into the nucleus where it binds to TCF/LEF and activates the transcription of Wnt target genes.
Paper: Plant-Derived Chinese Medicine Monomers on Ovarian Cancer via the Wnt/β-Catenin Signaling Pathway: Review of Mechanisms and Prospects. Jia-Yue Xu, et al. J Oncol. 2021;2021:6852867. PMC8668291, F1
Pathway figure: Plant-Derived Chinese Medicine Monomers on Ovarian Cancer via the Wnt/Beta-Catenin Signaling Pathway: Review of Mechanisms and Prospects
